Curated chemical-gene interactions, Comparative Toxicogenomics Database
Organism: Rattus norvegicus

The compound results in increased expression of mRNA:
- Gpx1, Sod1 (PMID 14504662)

The compound results in decreased expression of mRNA:
- Il1b, Tnf (PMID 21451212)

The compound results in decreased expression of:
- Nos2, Ptgs2 (PMID 17526656)

The compound results in decreased expression of protein:
- Nos2, Ptgs2 (PMID 21453696)

Interactions in context:
- the compound inhibits the reaction [Indomethacin results in increased expression of CTNNB1 protein] (PMID 16818512)
- the compound inhibits the reaction [Lipopolysaccharides results in increased expression of F3 mRNA] (PMID 12473561)
- the compound inhibits the reaction [Lipopolysaccharides results in increased expression of F3 protein] (PMID 12473561)
- the compound inhibits the reaction [Lipopolysaccharides results in increased expression of IL1B protein] (PMID 12473561)
- the compound inhibits the reaction [Trinitrobenzenesulfonic Acid results in increased expression of IL1B mRNA] (PMID 22039321)
- the compound inhibits the reaction [Trinitrobenzenesulfonic Acid results in increased activity of MPO protein] (PMID 22039321)
- the compound inhibits the reaction [Indomethacin results in increased activity of NOS2 protein] (PMID 16818512)
- the compound inhibits the reaction [Trinitrobenzenesulfonic Acid results in increased expression of NOS2 mRNA] (PMID 22039321)
- the compound inhibits the reaction [Indomethacin results in increased activity of PTGS2 protein] (PMID 16818512)
- the compound inhibits the reaction [Lipopolysaccharides results in increased expression of PTGS2 mRNA] (PMID 12473561)
- the compound inhibits the reaction [Trinitrobenzenesulfonic Acid results in increased expression of PTGS2 mRNA] (PMID 22039321)
- the compound inhibits the reaction [Lipopolysaccharides results in increased expression of TNF protein] (PMID 12473561)
- the compound inhibits the reaction [Trinitrobenzenesulfonic Acid results in increased expression of TNF mRNA] (PMID 22039321)

Effects on cell and tissue processes:
- the compound results in decreased regulation of blood pressure, in Cardiovascular System (PMID 14512099)
- the compound results in decreased vasoconstriction, in Cardiovascular System (PMID 14512099)

Compound: nitroaspirin (MeSH C102148)
